WIZ: innate immunity interactions
Curated in InnateDB. Organism: Homo sapiens.

- RNF2 (RING1B) physically associates with WIZ (physical association). anti bait coimmunoprecipitation, epithelial cell, prostate gland, PMID 24457600